Reaction: 3-hydroxy-3-methyloxindole + CO2 = H(+) + (indol-3-yl)acetate + O2
Mass and charge balanced.

The same reaction in each source database:
- KEGG: Indole-3-acetate + Oxygen <=> 3-Methyldioxyindole + CO2
- ModelSEED: O2 + H+ + Indoleacetate = CO2 + 3-Methyldioxyindole

Names: R03092

Source identifiers: KEGG R03092, ModelSEED rxn02218
MetaNetX MNXR107943
